E2f6 (MGI:MGI:1354159)
Organism: Mus musculus
Type: Gene Ontology causal activity model

Annotated activities:
- E2f6 has DNA binding [PMID 15574595]
- E2f6 has DNA-binding transcription factor activity [PMID 15574595]
- E2f6 acts causally upstream of or within regulation of transcription by RNA polymerase II (part of G1/S transition of mitotic cell cycle) [PMID 15574595]
Other statements:
- E2f6 (located in nucleus) [GO_REF:0000008]
- E2f6 (part of DNA replication factor A complex) [PMID 15574595]